# 4.1 complex
Type: complex
Organism: Homo sapiens
Identifier: SIGNOR-C386
Members: SLC4A1, GYPC, SLC2A1, EPB41, STOM, ADD1, ADD2

Curated causal relations that act on it:
ADD1 (Alpha-adducin) is a component of 4.1 complex (complex).
  Evidence (PMID 33187473; Homo sapiens, erythrocyte): The cytoskeleton plays a key role in maintaining the morphology and function of erythrocyte membranes. Many proteins, such as ankyrin, spectrin alpha- and beta-chains, proteins 4.1, or 4.1R and actin, cover the inner surface of the erythrocyte membrane to form two protein complexes, the ankyrin and protein 4.1 complex  the latter consists of Band 3 dimers binding Adducins alpha and beta, Glycophorin C, GLUT1 and Stomatin [15, 16]

ADD2 (Beta-adducin) is a component of 4.1 complex (complex).
  Evidence (PMID 33187473; Homo sapiens, erythrocyte): The cytoskeleton plays a key role in maintaining the morphology and function of erythrocyte membranes. Many proteins, such as ankyrin, spectrin alpha- and beta-chains, proteins 4.1, or 4.1R and actin, cover the inner surface of the erythrocyte membrane to form two protein complexes, the ankyrin and protein 4.1 complex  the latter consists of Band 3 dimers binding Adducins alpha and beta, Glycophorin C, GLUT1 and Stomatin [15, 16]

EPB41 (Protein 4.1) is a component of 4.1 complex (complex).
  Evidence (PMID 33187473; Homo sapiens): The cytoskeleton plays a key role in maintaining the morphology and function of erythrocyte membranes. Many proteins, such as ankyrin, spectrin alpha- and beta-chains, proteins 4.1, or 4.1R and actin, cover the inner surface of the erythrocyte membrane to form two protein complexes, the ankyrin and protein 4.1 complex  the latter consists of Band 3 dimers binding Adducins alpha and beta, Glycophorin C, GLUT1 and Stomatin [15, 16]

GYPC (Glycophorin-C) is a component of 4.1 complex (complex).
  Evidence (PMID 33187473; Homo sapiens, erythrocyte): The cytoskeleton plays a key role in maintaining the morphology and function of erythrocyte membranes. Many proteins, such as ankyrin, spectrin alpha- and beta-chains, proteins 4.1, or 4.1R and actin, cover the inner surface of the erythrocyte membrane to form two protein complexes, the ankyrin and protein 4.1 complex  the latter consists of Band 3 dimers binding Adducins alpha and beta, Glycophorin C, GLUT1 and Stomatin [15, 16]

SLC2A1 (Solute carrier family 2, facilitated glucose transporter member 1) is a component of 4.1 complex (complex).
  Evidence (PMID 33187473; Homo sapiens, erythrocyte): The cytoskeleton plays a key role in maintaining the morphology and function of erythrocyte membranes. Many proteins, such as ankyrin, spectrin alpha- and beta-chains, proteins 4.1, or 4.1R and actin, cover the inner surface of the erythrocyte membrane to form two protein complexes, the ankyrin and protein 4.1 complex  the latter consists of Band 3 dimers binding Adducins alpha and beta, Glycophorin C, GLUT1 and Stomatin [15, 16]

SLC4A1 (Band 3 anion transport protein) is a component of 4.1 complex (complex).
  Evidence (PMID 33187473; Homo sapiens, erythrocyte): The cytoskeleton plays a key role in maintaining the morphology and function of erythrocyte membranes. Many proteins, such as ankyrin, spectrin alpha- and beta-chains, proteins 4.1, or 4.1R and actin, cover the inner surface of the erythrocyte membrane to form two protein complexes, the ankyrin and protein 4.1 complex  the latter consists of Band 3 dimers binding Adducins alpha and beta, Glycophorin C, GLUT1 and Stomatin [15, 16]

STOM (Stomatin) is a component of 4.1 complex (complex).
  Evidence (PMID 33187473; Homo sapiens, erythrocyte): The cytoskeleton plays a key role in maintaining the morphology and function of erythrocyte membranes. Many proteins, such as ankyrin, spectrin alpha- and beta-chains, proteins 4.1, or 4.1R and actin, cover the inner surface of the erythrocyte membrane to form two protein complexes, the ankyrin and protein 4.1 complex  the latter consists of Band 3 dimers binding Adducins alpha and beta, Glycophorin C, GLUT1 and Stomatin [15, 16]